Curated chemical-gene interactions, Comparative Toxicogenomics Database
Organism: Carassius auratus

The compound results in decreased expression of mRNA:
- ESR2A, IGF1 (PMID 15316864)

The compound results in decreased activity of protein:
- ACP5 (PMID 15316864)

Compound: methylmercuric chloride (MeSH C004925)
